Relations of Homo sapiens IMPDH1P5 in Comparative Toxicogenomics Database, through Pathway Commons

IMPDH1P5 is affected by S-(1,2-dichlorovinyl)-L-cysteine [PMID 35811015]; aristolochic acid A [PMID 33212167]; lipopolysaccharide [PMID 35811015].